Carbon fixation in photosynthetic organisms in Staphylococcus aureus
Subsystem of Staphylococcus aureus N315 (BioModels MODEL2007150001), a genome-scale metabolic model of Staphylococcus aureus. It holds 17 reactions and 12 genes.
The model assigns no subsystems; reactions are grouped by the KEGG pathway of their KEGG reaction, so a group may be only a fragment of its pathway.

1. (S)-Malate:NADP+ oxidoreductase(oxaloacetate-decarboxylating), EC 1.1.1.38, 1.1.1.39
   (S)-Malate + NAD+ <-> Pyruvate + CO2 + NADH  (cytosol)
   Genes: SA1524

2. (S)-Malate:NADP+ oxidoreductase(oxaloacetate-decarboxylating), EC 1.1.1.40
   (S)-Malate + NADP+ <-> Pyruvate + CO2 + NADPH  (cytosol)

3. (S)-malate:NAD+ oxidoreductase, EC 1.1.1.37, 1.1.1.299
   (S)-Malate + NAD+ <-> Oxaloacetate + NADH + H+  (cytosol)

4. L-Aspartate:2-oxoglutarate aminotransferase, EC 2.6.1.1
   L-Aspartate + 2-Oxoglutarate <-> Oxaloacetate + L-Glutamate  (cytosol)

5. ATP:oxaloacetate carboxy-lyase (transphosphorylating), EC 4.1.1.49
   ATP + Oxaloacetate <-> ADP + Phosphoenolpyruvate + CO2  (cytosol)
   Genes: SA1609

6. ATP:3-phospho-D-glycerate 1-phosphotransferase, EC 2.7.2.3
   ATP + 3-Phospho-D-glycerate <-> ADP + 3-Phospho-D-glyceroyl phosphate  (cytosol)
   Genes: SA0728

7. D-Glyceraldehyde-3-phosphate:NAD+ oxidoreductase(phosphorylating), EC 1.2.1.12, 1.2.1.59
   D-Glyceraldehyde 3-phosphate + Orthophosphate + NAD+ <-> 3-Phospho-D-glyceroyl phosphate + NADH + H+  (cytosol)
   Genes: SA0727 or SA1510

8. D-Glyceraldehyde-3-phosphate:NADP+ oxidoreductase(phosphorylating), EC 1.2.1.13, 1.2.1.59
   D-Glyceraldehyde 3-phosphate + Orthophosphate + NADP+ <-> 3-Phospho-D-glyceroyl phosphate + NADPH + H+  (cytosol)

9. D-Fructose-1,6-bisphosphate 1-phosphohydrolase, EC 3.1.3.11
   D-Fructose 1,6-bisphosphate + H2O <-> D-Fructose 6-phosphate + Orthophosphate  (cytosol)
   Genes: SA2304

10. D-Fructose 6-phosphate:D-glyceraldehyde-3-phosphate glycolaldehyde, EC 2.2.1.1
   D-Fructose 6-phosphate + D-Glyceraldehyde 3-phosphate <-> D-Erythrose 4-phosphate + D-Xylulose 5-phosphate  (cytosol)
   Genes: SA1177

11. Sedoheptulose-7-phosphate:D-glyceraldehyde-3-phosphate, EC 2.2.1.1
   Sedoheptulose 7-phosphate + D-Glyceraldehyde 3-phosphate <-> D-Ribose 5-phosphate + D-Xylulose 5-phosphate  (cytosol)
   Genes: SA1177

12. D-Ribose-5-phosphate ketol-isomerase, EC 5.3.1.6
   D-Ribose 5-phosphate <-> D-Ribulose 5-phosphate  (cytosol)
   Genes: SA2127

13. D-Ribulose-5-phosphate 3-epimerase, EC 5.1.3.1
   D-Ribulose 5-phosphate <-> D-Xylulose 5-phosphate  (cytosol)
   Genes: SA1065

14. Sedoheptulose 1,7-bisphosphate D-glyceraldehyde-3-phosphate-lyase, EC 4.1.2.13
   Sedoheptulose 1,7-bisphosphate <-> Glycerone phosphate + D-Erythrose 4-phosphate  (cytosol)
   Genes: SA1927 or SA2399

15. D-Fructose-1,6-bisphosphate D-glyceraldehyde-3-phosphate-lyase, EC 4.1.2.13
   D-Fructose 1,6-bisphosphate <-> Glycerone phosphate + D-Glyceraldehyde 3-phosphate  (cytosol)
   Genes: SA1927 or SA2399

16. D-Glyceraldehyde-3-phosphate ketol-isomerase, EC 5.3.1.1
   D-Glyceraldehyde 3-phosphate <-> Glycerone phosphate  (cytosol)
   Genes: SA0729

17. Sedoheptulose 1,7-bisphosphate 1-phosphohydrolase, EC 3.1.3.11, 3.1.3.37
   Sedoheptulose 1,7-bisphosphate + H2O <-> Sedoheptulose 7-phosphate + Orthophosphate  (cytosol)
   Genes: SA2304